Category: Epithelial cells
Organism: Homo sapiens
Source: Vesiclepedia, tissue

Members (329):
- ABHD12, ACLY, ACTA2, ACTB, ACTBL2, ACTN1, ACTN4, ACTR1A, AK2, AK3, ALB, ALDOA, AMY1A, AMY1B, AMY1C, ANXA1, ANXA11, ANXA2, ANXA3, ANXA4, ANXA5, ANXA6, AP2B1, APMAP, APRT, ARF1, ARF5, ARHGDIA, ARL6IP5, ASAH1, ATP1A1, ATP2B1, ATP5F1A, ATP5F1B, ATP5F1C, ATP5MG, ATP5PB, ATP5PD, ATP5PO, ATP6V0A1, ATP6V1B1, ATP6V1B2, ATXN2, BAIAP2L1, BAX, BCL2L13, BSG, C1QBP, CACYBP, CALM1
- CALM2, CALM3, CALR, CALU, CANX, CAPNS1, CCT2, CCT7, CD44, CD63, CD81, CD9, CKAP4, CKB, CLTC, CRYAB, CS, CTSB, CTSD, CYB5B, DARS1, DES, DPEP1, DPP4, ECHS1, EEF1A1, EEF2, EFTUD2, ELOVL1, EMC1, ENO1, EPCAM, EPS8, EPS8L3, ERLIN2, ERO1A, ERP29, ESYT1, ETFA, EZR, FARSA, FLNC, FLOT2, GANAB, GAPDH, GGH, GLG1, GNS, GPA33, GPD2
- GPNMB, GPR143, GSTP1, H1-2, H2AC1, H2AC4, H2AC7, H2BC3, H2BC5, H4C4, HADH, HADHA, HEXA, HEXB, HIBADH, HK1, HLA-A, HLA-DRA, HNRNPCL1, HNRNPK, HSD17B10, HSD17B4, HSP90AA1, HSP90B1, HSPA9, HSPB1, HSPD1, HSPE1, HYOU1, IGF2R, IKBIP, IQGAP1, ISOC2, ITGA3, ITGA6, ITGAV, ITGB1, ITGB5, KDELR1, KRT1, KRT10, KRT13, KRT18, KRT2, KRT31, KRT34, KRT7, KRT72, KRT8, KRT85
- KRT9, KTN1, LAMP1, LAMP2, LDHA, LDHAL6B, LETM1, LMAN2, LMNA, LRRN4, M6PR, MACROH2A1, MATR3, MEP1A, MFGE8, MFSD10, MGST1, MGST3, MLEC, MME, MMP14, MMP2, MRAS, MRPS26, MT-CO2, MT-ND4, MUC13, MVP, MYDGF, MYH11, MYH9, MYL12A, MYL6, MYL6B, MYL9, MYO1C, MYOF, NAP1L1, NCL, NDUFA11, NDUFA4, NDUFB7, NDUFS1, NDUFS3, NDUFS7, NIPSNAP2, NLN, NOMO1, NPC1, NPM1
- NQO1, P3H1, P3H3, P4HA1, P4HB, PBXIP1, PDHB, PDIA3, PDIA6, PEBP1, PGAM1, PGK1, PGRMC1, PHB2, PI4K2A, PIGS, PITPNA, PKM, PLPP1, PLXNB2, POFUT2, POLR2E, POTEE, PPIB, PPP1R7, PRDX3, PRDX5, PRPH, PRXL2A, PSMB4, PSMB5, PSMC4, PSMD14, PSMD2, PTGFRN, PTGS2, PYGB, RAB11B, RAB14, RAB18, RAB1A, RAB2A, RAB5C, RAB6A, RAB7A, RAP1A, RBM3, RBMX, RCN2, RER1
- RPL11, RPL23, RPL23A, RPL6, RPLP2, RPN1, RPN2, RPS13, RPS17, RPS18, RPS19, RPS24, RPS3A, RPSA, RTN4, SCARB2, SDCBP, SDHB, SEC11C, SEC22B, SEC61A1, SEPTIN2, SERPINH1, SET, SFXN1, SHMT2, SLC25A1, SLC25A13, SLC25A24, SLC25A3, SLC25A4, SLC25A6, SLC2A1, SLC3A2, SPARC, SPR, SPTAN1, SPTBN1, SSBP1, SSR3, SSR4, STOM, STOML2, STT3A, STX3, STXBP2, SUMF2, SURF4, SYNCRIP, TCP1
- TFRC, TIMM17B, TKT, TMED10, TMED4, TMED9, TMEM109, TMEM14C, TMEM43, TMX3, TOMM40, TOR1A, TRAM1, TUBA1A, TUBA1B, TUBB2A, TUBB3, TUBB4B, TXNDC5, TXNRD1, UGGT1, UQCRC2, VDAC1, VDAC2, VDAC3, VIM, YWHAG, YWHAZ, ZMPSTE24